22-Hydroxydocosanoate (cpd20876) in ModelSEED biochemistry

formula C22H43O3, charge -1, mass 356.0; SMILES O=C([O-])CCCCCCCCCCCCCCCCCCCCCO; InChIKey IBPVZXPSTLXWCG-UHFFFAOYSA-M

Synonyms: 16-hydroxy docosanoate; 22-OH-C22:0(1-); 22-hydroxybehenate; 22-hydroxydocosanoic acid; omega-OH-docosanoate; omega-hydroxy behenate; omega-hydroxy behenic acid; omega-hydroxy docosanoate

KEGG C19623; MetaCyc CPD-7838; ChEBI 76304

Formed in:
- NADPH + O2 + H+ + Docosanoate => H2O + NADP + 22-Hydroxydocosanoate (rxn16292, EC 1.14.-.-)
- 2 NADPH + O2 + Docosanoate => H2O + 2 NADP + 22-Hydroxydocosanoate (rxn22473, EC 1.14.13.-)
- Docosanoate => 22-Hydroxydocosanoate (rxn37845)
- O2 + Docosanoate + reduced [NADPH--hemoprotein reductase] <=> H2O + H+ + 22-Hydroxydocosanoate + oxidized [NADPH--hemoprotein reductase] (rxn51107)
Consumed in:
- 22-Hydroxydocosanoate => 2 H+ + 22-Oxo-docosanoate (rxn16294, EC 1.1.-.-)
- NADP + 22-Hydroxydocosanoate <=> NADPH + H+ + 22-Oxo-docosanoate (rxn22476, EC 1.1.1.-)
- O2 + 22-Hydroxydocosanoate => H2O2 + 22-Oxo-docosanoate (rxn37248)
- O2 + 22-Hydroxydocosanoate + reduced [NADPH--hemoprotein reductase] <=> 2 H2O + H+ + 22-Oxo-docosanoate + oxidized [NADPH--hemoprotein reductase] (rxn50933)
- NAD + 22-Hydroxydocosanoate <=> NADH + H+ + 22-Oxo-docosanoate (rxn51109)